MNXR130244: reaction in the MetaNetX namespace

Reaction: N-Diacetylchitobiose (MNXM163858) + H2O (WATER) = beta-D-glucosaminyl-(1->4)-N-acetyl-beta-D-glucosamine (MNXM164597) + acetate (MNXM26)
Not balanced or not checked.
Compounds:
- N-Diacetylchitobiose (MNXM163858; sabiorkM:26192)
- H2O (WATER; mnx:WATER), H2O, charge 0, SMILES [H]O[H]
- beta-D-glucosaminyl-(1->4)-N-acetyl-beta-D-glucosamine (MNXM164597; chebi:59954), C14H26N2O10, charge 0, SMILES CC(=O)N[C@@H]1[C@@H](O)[C@H](O[C@@H]2O[C@H](CO)[C@@H](O)[C@H](O)[C@H]2N)[C@@H](CO)O[C@H]1O
- acetate (MNXM26; chebi:30089), C2H3O2, charge -1, SMILES CC(=O)[O-]
EC numbers: 3.5

The same reaction in each source database:
- SABIO-RK 11091: H2O + N-Diacetylchitobiose = Acetate + N-Acetylchitobiose
